hop pathway in cardiac development
Signed pathway graph from BioCarta. Organism: Homo sapiens.
Genes (3): GATA4, NKX2-5, SRF

- SRF/HOP is a complex of HOP, SRF
- NKX 2.5/SRF/GATA4 is a complex of SRF, NKX2-5, GATA4
- NKX 2.5/SRF/GATA4 promotes (+) cell differentiation (process); cell proliferation (process)